VTN
Type: protein
Organism: Homo sapiens
Identifier: P04004
Protein name: Vitronectin

Curated causal relations that act on it:
CSNK2A1 (Casein kinase II subunit alpha) up-regulates the activity of VTN by phosphorylation at Thr69 (VTRGDVFtMPEDEYT), Thr76 (TMPEDEYtVYDDGEE).
  Evidence (PMID 9733784; Mus musculus, NIH-3T3 cell): Therefore, we expressed Vn in a baculovirus system and show (i) that the CKII phosphorylation of wt-Vn enhances the adhesion of bovine aorta endothelial cells; (ii) that the double mutant T50E/T57E (in which the neutral Thr residues are replaced by the negatively charged Glu residues considered analogs of Thr-P) has a significantly enhanced capacity to promote cell adhesion and to accelerate cell spreading when compared with either wild-type Vn or to the neutral T50A/T57A mutant

PRKCA (Protein kinase C alpha type) stabilizes VTN by phosphorylation at Ser381 (RNRKGYRsQRGHSRG).
  Evidence (PMID 9030777; in vitro): Phosphorylation of vitronectin on Ser362 by protein kinase C attenuates its cleavage by plasmin.

PRKCB (Protein kinase C beta type) stabilizes VTN by phosphorylation at Ser381 (RNRKGYRsQRGHSRG).
  Evidence (PMID 9030777; in vitro): Phosphorylation of vitronectin on Ser362 by protein kinase C attenuates its cleavage by plasmin.

PRKCG (Protein kinase C gamma type) stabilizes VTN by phosphorylation at Ser381 (RNRKGYRsQRGHSRG).
  Evidence (PMID 9030777; in vitro): Phosphorylation of vitronectin on Ser362 by protein kinase C attenuates its cleavage by plasmin.

FGG (Fibrinogen gamma chain) down-regulates the activity of VTN by binding.
  Evidence (PMID 2243140; Homo sapiens; Regulation): Fibrinogen y-chain carboxyterminal (GQQHHLGGAKQAGDV) peptides inhibit fibrinogen, fibronectin (Fn), vitronectin, and von Willebrand factor (vWF) binding to the platelet glycoprotein Ilb-Illa complex (GP lIbII1a).

PRKACA (cAMP-dependent protein kinase catalytic subunit alpha) acts, with unknown effect, on VTN by phosphorylation at Ser397 (NQNSRRPsRATWLSL).
  Evidence (PMID 1706595; in vitro): Phosphorylation of vitronectin by protein kinase A is stoichiometric (approx. 1 mol/mol), that it is targeted to one site (Ser-378) at the C-terminal edge of the heparin-binding domain. gh the role of phosphorylation by PKA remains to be established, the identification of Ser-378 as the sole site for PKA action, and the proximity of the phosphorylation site to the point of cleavage that converts V75 into V65 10' focuses attention on a putative role for PKA in the modulation of this cleavage.